Comparative Genomics of Candidate Phylum TM6 Suggests That Parasitism Is Widespread and Ancestral in This Lineage
Comparative Genomics of Candidate Phylum TM6 Suggests That Parasitism Is Widespread and Ancestral in This Lineage. Yun Kit Yeoh, et al. Mol Biol Evol. 2016 Apr;33(4):915-927. PMC4776705, F3

Predicted metabolic pathways of TM6 bacteria based on the seven population genomes studied. Import and/or export of compounds through transporters and permeases in the cell membrane are indicated by uni- or bidirectional arrows. β-glucosidase, pentose phosphate pathway, and partial glycolysis genes were identified indicating that TM6 bacteria are able to hydrolyze cellobiose for energy through substrate-level phosphorylation. No complete pathways for the TCA cycle, fatty acid, nucleotide and amino acid biosynthesis were identified, and only a limited number of amino acids can be interconverted or synthesized from intermediate metabolites. TM6 bacteria most likely rely on the uptake of nucleosides and amino acids from their surroundings, suggesting a host-associated lifestyle. Superoxide dismutase and thioredoxin reductase genes suggest potential for oxidative stress tolerance. A pyrophosphate-energized proton pump and ATP synthase potentially serve to maintain the transmembrane proton gradient. The presence of ATP/ADP translocases and a degenerated cell envelope structure indicate a parasitic lifestyle in TM6 bacteria.
